A KEGG ortholog group

Functional classification:
* KEGG Orthology (KO) > Brite Hierarchies > Protein families: genetic information processing > Chromosome and associated proteins
* Chromosome and associated proteins > Prokaryotic type > Chromosome partitioning proteins > Other chromosome partitioning proteins

Name of this ortholog: tetrapyrrole methylase family protein / MazG family protein
KEGG ortholog K02499
Symbol: yabN

Genes in model organisms:
* Bacillus subtilis subsp. subtilis 168: yabN

Cross-references:
* COG: COG3956

References:
* Ben-Yehuda S et al. Defining a centromere-like element in Bacillus subtilis by Identifying the binding sites for the chromosome-anchoring protein RacA. Mol Cell 17:773-82 (2005) doi:10.1016/j.molcel.2005.02.023
